A compound

[Properties]
- Formula: C5H8O4
- Exact mass: 132.0423
- Mol weight: 132.11

[Reactions]
- this compound + CO2 <=> 2 Pyruvate (R00226, EC 2.2.1.6)
- this compound <=> (R)-Acetoin + CO2 (R02948, EC 4.1.1.5)
- (R)-2,3-Dihydroxy-3-methylbutanoate + NADP+ <=> this compound + NADPH + H+ (R04439, EC 1.1.1.383, 1.1.1.86)
- this compound + Thiamin diphosphate <=> 2-(alpha-Hydroxyethyl)thiamine diphosphate + Pyruvate (R04672, EC 2.2.1.6)
- this compound <=> 3-Hydroxy-3-methyl-2-oxobutanoic acid (R05071, EC 1.1.1.86, 5.4.99.3)
- this compound + Acceptor <=> Diacetyl + CO2 + Reduced acceptor (R10506)
- (R)-2,3-Dihydroxy-3-methylbutanoate + NAD+ <=> this compound + NADH + H+ (R10916, EC 1.1.1.382, 1.1.1.383)

[Pathways]
- Valine, leucine and isoleucine biosynthesis (map00290)
- Butanoate metabolism (map00650)
- C5-Branched dibasic acid metabolism (map00660)
- Pantothenate and CoA biosynthesis (map00770)
- Metabolic pathways (map01100)
- Biosynthesis of secondary metabolites (map01110)
- 2-Oxocarboxylic acid metabolism (map01210)
- Biosynthesis of amino acids (map01230)

[Modules]
- Valine/isoleucine biosynthesis, pyruvate => valine / 2-oxobutanoate => isoleucine (M00019)

[Classification]
- Lipids > FA  Fatty acyls > FA01 Fatty Acids and Conjugates > FA0105 Hydroxy fatty acids

Name of this compound: (S)-2-Acetolactate
KEGG compound C06010
Also called: (S)-2-Hydroxy-2-methyl-3-oxobutanoate; (2S)-2-Hydroxy-2-methyl-3-oxobutanoate; (2S)-2-Hydroxy-2-methyl-3-oxobutanoic acid

[Cross-references]
- PubChem: 8282
- ChEBI: 18409
- LIPIDMAPS: LMFA01050460
- PDB-CCD: X2X[PDBj]
- J-GLOBAL: J2.362.063D
